alcohol dehydrogenase
Rhea reaction RHEA:10736

Enzyme classification: EC 1.1.1.1, alcohol dehydrogenase; EC 1.1.1.71, alcohol dehydrogenase [NAD(P)(+)]
Equation: a primary alcohol + NAD(+) = an aldehyde + NADH + H(+)
Left side:
- a primary alcohol [primary alcohol]: CHEBI:15734; formula CH3OR, charge 0; SMILES *CO
- NAD(+) [NAD(1−)]: CHEBI:57540; formula C21H26N7O14P2, charge -1; SMILES NC(=O)c1ccc[n+]([C@@H]2O[C@H](COP(=O)([O-])OP(=O)([O-])OC[C@H]3O[C@@H](n4cnc5c(N)ncnc54)[C@H](O)[C@@H]3O)[C@@H](O)[C@H]2O)c1
Right side:
- an aldehyde [aldehyde]: CHEBI:17478; formula CHOR, charge 0; SMILES *C=O
- NADH [NADH(2−)]: CHEBI:57945; formula C21H27N7O14P2, charge -2; SMILES NC(=O)C1=CN([C@@H]2O[C@H](COP(=O)([O-])OP(=O)([O-])OC[C@H]3O[C@@H](n4cnc5c(N)ncnc54)[C@H](O)[C@@H]3O)[C@@H](O)[C@H]2O)C=CC1
- H(+) [hydron]: CHEBI:15378; formula H, charge 1; SMILES [H+]
Reaction SMILES (left to right): *C([H])([H])O.NC(=O)C1=CC=C[N+]([C@@H]2O[C@H](COP(=O)([O-])OP(=O)([O-])OC[C@H]3O[C@@H](N4C=NC5=C4N=CN=C5N)[C@H](O)[C@@H]3O)[C@@H](O)[C@H]2O)=C1>>*C([H])=O.NC(=O)C1=CN([C@@H]2O[C@H](COP(=O)([O-])OP(=O)([O-])OC[C@H]3O[C@@H](N4C=NC5=C4N=CN=C5N)[C@H](O)[C@@H]3O)[C@@H](O)[C@H]2O)C=CC1.[H+]
Status: approved, chemically balanced.
Gene Ontology function: GO:0004022 alcohol dehydrogenase (NAD+) activity
Cross-references: MetaCyc ALCOHOL-DEHYDROGENASE-NADP%2b-RXN; EcoCyc ALCOHOL-DEHYDROG-GENERIC-RXN; MetaCyc ALCOHOL-DEHYDROG-GENERIC-RXN; KEGG R00623
Specific form of: a primary alcohol + A = an aldehyde + AH2 (RHEA:14685)
General form of 52 reaction(s):
- perillyl alcohol + NAD(+) = perillyl aldehyde + NADH + H(+) (RHEA:10664)
- an aromatic primary alcohol + NAD(+) = an aromatic aldehyde + NADH + H(+) (RHEA:12076)
- an alditol + NAD(+) = an aldose + NADH + H(+) (RHEA:12785)
- (R)-mevalonate + NAD(+) = (R)-mevaldate + NADH + H(+) (RHEA:13221)
- indole-3-ethanol + NAD(+) = indole-3-acetaldehyde + NADH + H(+) (RHEA:14873)
- L-homoserine + NAD(+) = L-aspartate 4-semialdehyde + NADH + H(+) (RHEA:15757)
- 3-hydroxy-2-methylpropanoate + NAD(+) = 2-methyl-3-oxopropanoate + NADH + H(+) (RHEA:17681)
- glycolate + NAD(+) = glyoxylate + NADH + H(+) (RHEA:18229)
- 3-methylbutan-1-ol + NAD(+) = 3-methylbutanal + NADH + H(+) (RHEA:18529)
- methanol + NAD(+) = formaldehyde + NADH + H(+) (RHEA:19401)
- 10-hydroxydecanoate + NAD(+) = 10-oxodecanoate + NADH + H(+) (RHEA:20880)
- all-trans-retinol + NAD(+) = all-trans-retinal + NADH + H(+) (RHEA:21284)
- hexadecan-1-ol + NAD(+) = hexadecanal + NADH + H(+) (RHEA:22056)
- 2-methylpropane-1,2-diol + NAD(+) = 2-hydroxy-2-methylpropanal + NADH + H(+) (RHEA:23552)
- octan-1-ol + NAD(+) = octanal + NADH + H(+) (RHEA:24620)
- ethanol + NAD(+) = acetaldehyde + NADH + H(+) (RHEA:25290)
- D-glyceraldehyde + NADH + H(+) = glycerol + NAD(+) (RHEA:30027)
- butan-1-ol + NAD(+) = butanal + NADH + H(+) (RHEA:33199)
- (2E)-geraniol + NAD(+) = (2E)-geranial + NADH + H(+) (RHEA:34347)
- hydroxyacetone + NAD(+) = methylglyoxal + NADH + H(+) (RHEA:35615)
- (2E,6E)-farnesol + NAD(+) = (2E,6E)-farnesal + NADH + H(+) (RHEA:37167)
- cortisol + NAD(+) = 11beta,17alpha-dihydroxypregn-4-ene-3,20,21-trione + NADH + H(+) (RHEA:42012)
- cortisone + NAD(+) = 17alpha-hydroxypregn-4-en-3,11,20-trione-21-al + NADH + H(+) (RHEA:42016)
- 11-dehydrocorticosterone + NAD(+) = pregn-4-ene-3,11,20,21-tetraone + NADH + H(+) (RHEA:42020)
- 9-cis-retinol + NAD(+) = 9-cis-retinal + NADH + H(+) (RHEA:42052)
- 13-cis-retinol + NAD(+) = 13-cis-retinal + NADH + H(+) (RHEA:42056)
- 11-cis-retinol + NAD(+) = 11-cis-retinal + NADH + H(+) (RHEA:42060)
- all-trans-retinol--[retinol-binding protein] + NAD(+) = all-trans-retinal--[retinol-binding protein] + NADH + H(+) (RHEA:48488)
- 1-propanol + NAD(+) = propanal + NADH + H(+) (RHEA:50704)
- 11-cis-retinol--[retinol-binding protein] + NAD(+) = 11-cis-retinal--[retinol-binding protein] + NADH + H(+) (RHEA:55668)
- all-trans-4-hydroxyretinol + NAD(+) = all-trans-4-hydroxyretinal + NADH + H(+) (RHEA:55936)
- (6E)-8-hydroxygeraniol + NAD(+) = (6E)-8-hydroxygeranial + NADH + H(+) (RHEA:58848)
- all-trans-4-oxoretinol + NAD(+) = all-trans-4-oxoretinal + NADH + H(+) (RHEA:60632)
- (R,R)-chrysanthemol + NAD(+) = (1R,3R)-chrysanthemal + NADH + H(+) (RHEA:60668)
- nerol + NAD(+) = neral + NADH + H(+) (RHEA:60672)
- (S)-(-)-citronellol + NAD(+) = (S)-(-)-citronellal + NADH + H(+) (RHEA:60676)
- (+)-artemisinic alcohol + NAD(+) = (+)-artemisinic aldehyde + NADH + H(+) (RHEA:60712)
- hexan-1-ol + NAD(+) = hexanal + NADH + H(+) (RHEA:60972)
- (E)-4-hydroxynon-2-en-1-ol + NAD(+) = (E)-4-hydroxynon-2-enal + NADH + H(+) (RHEA:60976)
- 12-hydroxydodecanoate + NAD(+) = 12-oxododecanoate + NADH + H(+) (RHEA:60980)
- 16-hydroxyhexadecanoate + NAD(+) = 16-oxohexadecanoate + NADH + H(+) (RHEA:60984)
- (E)-hex-2-en-1-ol + NAD(+) = (E)-hex-2-enal + NADH + H(+) (RHEA:60988)
- 5-formyl-3-hydroxy-2-methylpyridine-4-carboxylate + NADH + H(+) = 4-pyridoxate + NAD(+) (RHEA:63260)
- 2-phenylacetaldehyde + NADH + H(+) = 2-phenylethanol + NAD(+) (RHEA:63740)
- 2-hydroxyethane-1-sulfonate + NAD(+) = sulfoacetaldehyde + NADH + H(+) (RHEA:64516)
- isobutanol + NAD(+) = 2-methylpropanal + NADH + H(+) (RHEA:64692)
- all-trans-13,14-dihydroretinol + NAD(+) = all-trans-13,14-dihydroretinal + NADH + H(+) (RHEA:75115)
- a di-trans,poly-cis-polyprenol + NAD(+) = a di-trans,poly-cis-polyprenal + NADH + H(+) (RHEA:80719)
- a di-trans,poly-cis-dolichol + NAD(+) = a di-trans,poly-cis-dolichal + NADH + H(+) (RHEA:80735)
- pentan-1-ol + NAD(+) = pentanal + NADH + H(+) (RHEA:88127)
- (R)-2-methylbutan-1-ol + NAD(+) = (2R)-2-methylbutanal + NADH + H(+) (RHEA:88183)
- (S)-2-methylbutan-1-ol + NAD(+) = (2S)-2-methylbutanal + NADH + H(+) (RHEA:88187)

Enzymes curated in Swiss-Prot (251 proteins, 167 organisms):
- Arabidopsis thaliana (Mouse-ear cress): At1g32780, Alcohol dehydrogenase-like 3 (A1L4Y2; by similarity); ADH1, Alcohol dehydrogenase class-P (P06525; physiological direction left-to-right and right-to-left; experimental; PMID:23707506, PMID:3377754, PMID:20508152); At4g22110, Alcohol dehydrogenase-like 5 (Q0V7W6; by similarity); At5g24760, Alcohol dehydrogenase-like 6 (Q8LEB2; by similarity); At1g64710, Alcohol dehydrogenase-like 4 (Q8VZ49; by similarity); ADH2, Alcohol dehydrogenase class-3 (Q96533; experimental; PMID:12913179, PMID:8944774); At5g42250, Alcohol dehydrogenase-like 7 (Q9FH04; by similarity); At1g22430, Alcohol dehydrogenase-like 1 (Q9SK86; by similarity); At1g22440, Alcohol dehydrogenase-like 2 (Q9SK87; by similarity)
- Aspergillus nidulans (strain FGSC A4 / ATCC 38163 / CBS 112.46 / NRRL 194 / M139) (Emericella nidulans): alcC, Alcohol dehydrogenase 3 (P07754); alcA, Alcohol dehydrogenase 1 (P08843; by similarity); alcB, Alcohol dehydrogenase 2 (P54202; experimental; PMID:8821658); asqE, Short chain dehydrogenase asqE (Q5AR48; by sequence model)
- Clostridium acetobutylicum (strain ATCC 824 / DSM 792 / JCM 1419 / IAM 19013 / LMG 5710 / NBRC 13948 / NRRL B-527 / VKM B-1787 / 2291 / W): adhE, Aldehyde-alcohol dehydrogenase (P33744; experimental; PMID:8300540)
- Cupriavidus necator (strain ATCC 17699 / DSM 428 / KCTC 22496 / NCIMB 10442 / H16 / Stanier 337) (Ralstonia eutropha): adh, Alcohol dehydrogenase (Q0KDL6; experimental; PMID:2144274, PMID:6378632)
- Drosophila melanogaster (Fruit fly): Adh, Alcohol dehydrogenase (P00334; by sequence model); Fdh, Alcohol dehydrogenase class-3 (P46415; experimental; PMID:8197167)
- Entamoeba histolytica (strain ATCC 30459 / HM-1:IMSS / ABRM): ADH2, Aldehyde-alcohol dehydrogenase 2 (Q24803; experimental; PMID:7935603, PMID:7980441)
- Escherichia coli (strain K12): adhE, Bifunctional aldehyde-alcohol dehydrogenase AdhE (P0A9Q7; experimental; PMID:10922373, PMID:17280641, PMID:2015910); frmA, S-(hydroxymethyl)glutathione dehydrogenase (P25437; experimental; PMID:1731906); yiaY, Probable L-threonine dehydrogenase (P37686; experimental; PMID:24651643); adhP, Alcohol dehydrogenase, propanol-preferring (P39451)
- Homo sapiens (Human): ADH1B, Alcohol dehydrogenase 1B (P00325; physiological direction left-to-right; experimental; PMID:15564879, PMID:16787387, PMID:2738060, PMID:3676282, PMID:6342669); ADH1C, Alcohol dehydrogenase 1C (P00326; physiological direction left-to-right; experimental; PMID:2738060, PMID:6342669, PMID:6391957); ADH1A, Alcohol dehydrogenase 1A (P07327; physiological direction left-to-right; experimental; PMID:2738060); ADH5, Alcohol dehydrogenase class-3 (P11766; experimental; PMID:8460164); ADH6, Alcohol dehydrogenase 6 (P28332; experimental; PMID:1755855); ADH7, All-trans-retinol dehydrogenase [NAD(+)] ADH7 (P40394; physiological direction left-to-right and right-to-left; experimental; PMID:9600267)
- Macaca mulatta (Rhesus macaque): ADH1A, Alcohol dehydrogenase 1A (P28469; physiological direction left-to-right; experimental; PMID:1618764)
- Moraxella sp. (strain TAE123): adh, Alcohol dehydrogenase (Q8GIX7; physiological direction left-to-right; experimental; PMID:32596590, PMID:9660191)
- Petunia hybrida (Petunia): ADH1, Alcohol dehydrogenase 1 (P25141; experimental; PMID:1678286)
- Pisum sativum (Garden pea) (Lathyrus oleraceus): Alcohol dehydrogenase 1 (P12886; experimental; PMID:3309331); Alcohol dehydrogenase class-3 (P80572; experimental; PMID:8643621)
- Saccharomyces cerevisiae (strain ATCC 204508 / S288c) (Baker's yeast): ADH1, Alcohol dehydrogenase 1 (P00330; curator inference; PMID:12702265); ADH2, Alcohol dehydrogenase 2 (P00331; curator inference; PMID:12702265); ADH3, Alcohol dehydrogenase 3, mitochondrial (P07246; curator inference; PMID:12702265); ADH4, Alcohol dehydrogenase 4 (P10127; experimental; PMID:3282541); SFA1, S-(hydroxymethyl)glutathione dehydrogenase (P32771; experimental; PMID:8483449); ADH5, Alcohol dehydrogenase 5 (P38113; by similarity)
- Schizosaccharomyces pombe (strain 972 / ATCC 24843) (Fission yeast): SPCC13B11.04c, Putative S-(hydroxymethyl)glutathione dehydrogenase 2 (O74540; by similarity); adh1, Alcohol dehydrogenase (P00332; curator inference; PMID:6294096); SPBC1539.07c, Probable S-(hydroxymethyl)glutathione dehydrogenase 1 (P78870; by similarity); adh4, Alcohol dehydrogenase 4 (Q09669; physiological direction left-to-right; experimental; PMID:15040954, PMID:16999687)
- Solanum tuberosum (Potato): ADH1, Alcohol dehydrogenase 1 (P14673; experimental; PMID:2102855); ADH2, Alcohol dehydrogenase 2 (P14674; by similarity); ADH3, Alcohol dehydrogenase 3 (P14675; by similarity)
- Thermococcus barophilus: TBCH5v1_0547, Alcohol dehydrogenase (A0A0S1X9S7; experimental; PMID:33428959)
- Alligator mississippiensis (American alligator): Alcohol dehydrogenase 1 (P80222)
- Anas platyrhynchos (Mallard) (Anas boschas): ADH1, Alcohol dehydrogenase 1 (P30350)
- Apteryx australis (Southern brown kiwi): ADH1, Alcohol dehydrogenase 1 (P49645)
- Aspergillus flavus (strain ATCC 200026 / FGSC A1120 / IAM 13836 / NRRL 3357 / JCM 12722 / SRRC 167): adhB, Zinc-type alcohol dehydrogenase B (A0A7U2MMF3; physiological direction left-to-right; by similarity); adh1, Alcohol dehydrogenase 1 (P41747); FDH1, S-(hydroxymethyl)glutathione dehydrogenase (P9WEE4; by similarity)
- Aspergillus oryzae (strain ATCC 42149 / RIB 40) (Yellow koji mold): FDH1, S-(hydroxymethyl)glutathione dehydrogenase (P0CL53; by similarity)
- Aspergillus sp. (strain MF297-2): notN, Alcohol dehydrogenase notN (E1ACQ9; by similarity)
- Bactrocera oleae (Olive fruit fly) (Dacus oleae): ADH, Alcohol dehydrogenase (Q9NAR7; by sequence model)
- Bos taurus (Bovine): ADH5, Alcohol dehydrogenase class-3 (Q3ZC42; by similarity)
- Caenorhabditis elegans: dhs-3, Protein dhs-3 (A5JYX5; by sequence model); sodh-2, Alcohol dehydrogenase 2 (O45687); adh-1, Alcohol dehydrogenase 1 (Q17334); adh-5, Alcohol dehydrogenase class-3 (Q17335; by similarity)
- Candida albicans (Yeast): ADH1, Alcohol dehydrogenase 1 (P43067)
- Candida albicans (strain SC5314 / ATCC MYA-2876) (Yeast): ADH2, Alcohol dehydrogenase 2 (O94038)
- Candida maltosa (Yeast): FDH1, S-(hydroxymethyl)glutathione dehydrogenase (Q06099; by similarity)
- Catharanthus roseus (Madagascar periwinkle) (Vinca rosea): Alcohol dehydrogenase 1 (P85440)
- Cenchrus americanus (Pearl millet) (Pennisetum glaucum): ADH1, Alcohol dehydrogenase 1 (P14219; by similarity)
- Ceratitis capitata (Mediterranean fruit fly) (Tephritis capitata): ADH1, Alcohol dehydrogenase 1 (P48814; by sequence model); ADH2, Alcohol dehydrogenase 2 (P48815; by sequence model)
- Ceratitis cosyra (Mango fruit fly) (Trypeta cosyra): ADH1, Alcohol dehydrogenase 1 (Q70UN9; by sequence model); ADH2, Alcohol dehydrogenase 2 (Q70UP5; by sequence model)
- Ceratitis rosa (Natal fruit fly) (Pterandrus rosa): ADH2, Alcohol dehydrogenase 2 (Q70UP6; by sequence model)
- Cereibacter sphaeroides (strain ATCC 17023 / DSM 158 / JCM 6121 / CCUG 31486 / LMG 2827 / NBRC 12203 / NCIMB 8253 / ATH 2.4.1.) (Rhodobacter sphaeroides): adhI, Alcohol dehydrogenase class-3 (P72324)
- Cochliobolus heterostrophus (strain C4 / ATCC 48331 / race T) (Southern corn leaf blight fungus) (Bipolaris maydis): RED2, Dehydrogenase RED2 (N4WE43; by sequence model); OXI1, Dehydrogenase OXI1 (N4WE73; by sequence model); RED3, Dehydrogenase RED3 (N4WW42; by sequence model)
- Columba livia (Rock dove): ADH1, Alcohol dehydrogenase 1 (P86883; by similarity)
- Coturnix japonica (Japanese quail) (Coturnix coturnix japonica): ADH1, Alcohol dehydrogenase 1 (P19631)
- Cupriavidus necator (Alcaligenes eutrophus) (Ralstonia eutropha): adh, Alcohol dehydrogenase (P14940; by similarity)
- Dictyostelium discoideum (Social amoeba): adh5, Alcohol dehydrogenase class-3 (Q54TC2; by similarity)
- Drosophila adiastola (Fruit fly) (Idiomyia adiastola): Adh, Alcohol dehydrogenase (Q00669; by sequence model)
- Drosophila affinidisjuncta (Fruit fly) (Idiomyia affinidisjuncta): Adh, Alcohol dehydrogenase (P21518; by sequence model)
- Drosophila ambigua (Fruit fly): Adh, Alcohol dehydrogenase (P25139; by sequence model)
- Drosophila ananassae (Fruit fly): Adh, Alcohol dehydrogenase (Q50L96; curator inference)
- Drosophila arizonae (Fruit fly): Adh2, Alcohol dehydrogenase 2 (P27581; by sequence model)
- Drosophila borealis (Fruit fly): Adh, Alcohol dehydrogenase (P48584; by sequence model)
- Drosophila buzzatii (Fruit fly): Adh2, Alcohol dehydrogenase 2 (P25720; by sequence model)
- Drosophila differens (Fruit fly): Adh, Alcohol dehydrogenase (P22245; by sequence model)
- Drosophila equinoxialis (Fruit fly): Adh, Alcohol dehydrogenase (Q9NG42; curator inference)
- Drosophila erecta (Fruit fly): Adh, Alcohol dehydrogenase (P28483; by sequence model)
- Drosophila flavomontana (Fruit fly): Adh, Alcohol dehydrogenase (P48585; by sequence model)
- Drosophila grimshawi (Hawaiian fruit fly) (Idiomyia grimshawi): Adh, Alcohol dehydrogenase (P51551; by sequence model)
- Drosophila guanche (Fruit fly): Adh, Alcohol dehydrogenase (Q09009; by sequence model)
- Drosophila hawaiiensis (Fruit fly): Adh, Alcohol dehydrogenase (P51549; by sequence model)
- Drosophila heteroneura (Fruit fly): Adh, Alcohol dehydrogenase (P21898; by sequence model)
- Drosophila hydei (Fruit fly): Adh1, Alcohol dehydrogenase 1 (P23236; by sequence model); Adh2, Alcohol dehydrogenase 2 (P23237; by sequence model)
- Drosophila immigrans (Fruit fly): Adh, Alcohol dehydrogenase (Q07588; by sequence model)
- Drosophila insularis (Fruit fly): Adh, Alcohol dehydrogenase (Q9NG40; curator inference)
- Drosophila lacicola (Fruit fly): Adh1, Alcohol dehydrogenase (Q27404; by sequence model)
- Drosophila lebanonensis (Fruit fly) (Scaptodrosophila lebanonensis): Adh, Alcohol dehydrogenase (P10807; by sequence model)
- Drosophila madeirensis (Fruit fly): Adh, Alcohol dehydrogenase (Q09010; by sequence model)
- Drosophila mauritiana (Fruit fly): Adh, Alcohol dehydrogenase (P07162; by sequence model)
- Drosophila mayaguana (Fruit fly): Adh, Alcohol dehydrogenase (P25721; by sequence model)
- Drosophila mettleri (Fruit fly): Adh1, Alcohol dehydrogenase 1 (P22246; by sequence model)
- Drosophila mimica (Fruit fly) (Idiomyia mimica): Adh, Alcohol dehydrogenase (Q00671; by sequence model)
- Drosophila mojavensis (Fruit fly): Adh2, Alcohol dehydrogenase 2 (P09369; by sequence model); Adh1, Alcohol dehydrogenase 1 (P09370; by sequence model)
- Drosophila montana (Fruit fly): Adh1, Alcohol dehydrogenase 1 (P48586; by sequence model); Adh2, Alcohol dehydrogenase 2 (P48587; by sequence model)
- Drosophila mulleri (Fruit fly): Adh2, Alcohol dehydrogenase 2 (P07160; by sequence model); Adh1, Alcohol dehydrogenase 1 (P07161)
- Drosophila navojoa (Fruit fly): Adh1, Alcohol dehydrogenase 1 (P12854; by sequence model)
- Drosophila nigra (Fruit fly) (Idiomyia nigra): Adh, Alcohol dehydrogenase (Q00672; by sequence model)
- Drosophila orena (Fruit fly): Adh, Alcohol dehydrogenase (P07159; by sequence model)
- Drosophila paulistorum (Fruit fly): Adh, Alcohol dehydrogenase (Q9U8S9; curator inference)
- Drosophila persimilis (Fruit fly): Adh, Alcohol dehydrogenase (P37473; by sequence model)
- Drosophila picticornis (Fruit fly) (Idiomyia picticornis): Adh, Alcohol dehydrogenase (P23361; by sequence model)
- Drosophila planitibia (Fruit fly): Adh, Alcohol dehydrogenase (P23277; by sequence model)
- Drosophila pseudoobscura bogotana (Fruit fly): Adh, Alcohol dehydrogenase (P84328; by sequence model)
- Drosophila pseudoobscura pseudoobscura (Fruit fly): Adh, Alcohol dehydrogenase (Q6LCE4; by sequence model)
- Drosophila sechellia (Fruit fly): Adh, Alcohol dehydrogenase (Q9GN94; by sequence model)
- Drosophila silvestris (Fruit fly): Adh, Alcohol dehydrogenase (P23278; by sequence model)
- Drosophila simulans (Fruit fly): Adh, Alcohol dehydrogenase (Q24641; by sequence model)
- Drosophila subobscura (Fruit fly): Adh, Alcohol dehydrogenase (Q03384; by sequence model)
- Drosophila teissieri (Fruit fly): Adh, Alcohol dehydrogenase (P28484; by sequence model)
- Drosophila tsacasi (Fruit fly): Adh, Alcohol dehydrogenase (P51550; by sequence model)
- Drosophila virilis (Fruit fly): Adh1, Alcohol dehydrogenase (B4M8Y0; curator inference)
- Drosophila wheeleri (Fruit fly): Adh2, Alcohol dehydrogenase 2 (P24267; by sequence model)
- Drosophila willistoni (Fruit fly): Adh, Alcohol dehydrogenase (Q05114; by sequence model)
- Drosophila yakuba (Fruit fly): Adh, Alcohol dehydrogenase (P26719; by sequence model)
- Equus caballus (Horse): Alcohol dehydrogenase E chain (P00327); Alcohol dehydrogenase S chain (P00328); ADH5, Alcohol dehydrogenase class-3 (P19854; by similarity)
- Escherichia coli (strain ATCC 8739 / DSM 1576 / NBRC 3972 / NCIMB 8545 / WDCM 00012 / Crooks): frmA, S-(hydroxymethyl)glutathione dehydrogenase (B1J085; by similarity)
- Escherichia coli (strain SMS-3-5 / SECEC): frmA, S-(hydroxymethyl)glutathione dehydrogenase (B1LIP1; by similarity)
- Escherichia coli (strain UTI89 / UPEC): frmA, S-(hydroxymethyl)glutathione dehydrogenase (Q1RFI7; by similarity)
- Escherichia coli O139:H28 (strain E24377A / ETEC): frmA, S-(hydroxymethyl)glutathione dehydrogenase (A7ZIA4; by similarity)
- Escherichia coli O157:H7: adhE, Bifunctional aldehyde-alcohol dehydrogenase AdhE (P0A9Q8; by similarity); frmA, S-(hydroxymethyl)glutathione dehydrogenase (Q8X5J4; by similarity)
- Escherichia coli O1:K1 / APEC: frmA, S-(hydroxymethyl)glutathione dehydrogenase (A1A835; by similarity)
- Escherichia coli O6:H1 (strain CFT073 / ATCC 700928 / UPEC): frmA, S-(hydroxymethyl)glutathione dehydrogenase (Q8FKG1; by similarity)
- Escherichia coli O6:K15:H31 (strain 536 / UPEC): frmA, S-(hydroxymethyl)glutathione dehydrogenase (Q0TKS7; by similarity)
- Escherichia coli O9:H4 (strain HS): frmA, S-(hydroxymethyl)glutathione dehydrogenase (A7ZX04; by similarity)
- Euphorbia lathyris (Caper spurge): ADH1, Short chain aldehyde dehydrogenase 1 (A0A165U5V5; by sequence model)
- Fragaria ananassa (Strawberry) (Fragaria chiloensis x Fragaria virginiana): ADH, Alcohol dehydrogenase (P17648; by similarity)
- Gadus morhua (Atlantic cod): Alcohol dehydrogenase class-3 chain H (P81600; by similarity); Alcohol dehydrogenase class-3 chain L (P81601; by similarity)
- Gadus morhua subsp. callarias (Baltic cod) (Gadus callarias): Alcohol dehydrogenase 1 (P26325)
- Gallus gallus (Chicken): ADH1, Alcohol dehydrogenase 1 (P23991)
- Geobacillus stearothermophilus (Bacillus stearothermophilus): adhT, Alcohol dehydrogenase (P12311); adh, Alcohol dehydrogenase (P42327); Alcohol dehydrogenase (P42328)
- Geomys attwateri (Attwater's pocket gopher) (Geomys bursarius attwateri): ADH1, Alcohol dehydrogenase 1 (Q9Z2M2)
- Geomys bursarius (Plains pocket gopher) (Mus bursarius): ADH1, Alcohol dehydrogenase 1 (Q64413)
- Geomys knoxjonesi (Jones' pocket gopher): ADH1, Alcohol dehydrogenase 1 (Q64415)
- Haemophilus influenzae (strain ATCC 51907 / DSM 11121 / KW20 / Rd): frmA, S-(hydroxymethyl)glutathione dehydrogenase (P44557; by similarity)
- Hordeum vulgare (Barley): ADH1, Alcohol dehydrogenase 1 (P05336; by similarity); ADH2, Alcohol dehydrogenase 2 (P10847; by similarity); ADH3, Alcohol dehydrogenase 3 (P10848; by similarity)
- Kluyveromyces lactis (strain ATCC 8585 / CBS 2359 / DSM 70799 / NBRC 1267 / NRRL Y-1140 / WM37) (Yeast) (Candida sphaerica): ADH1, Alcohol dehydrogenase 1 (P20369); ADH2, Alcohol dehydrogenase 2 (P49383); ADH3, Alcohol dehydrogenase 3, mitochondrial (P49384); ADH4, Alcohol dehydrogenase 4, mitochondrial (P49385)
- Kluyveromyces marxianus (Yeast) (Candida kefyr): ADH1, Alcohol dehydrogenase 1 (Q07288); ADH2, Alcohol dehydrogenase 2 (Q9P4C2)
- Komagataella pastoris (Yeast) (Pichia pastoris): FLD1, S-(hydroxymethyl)glutathione dehydrogenase (O74685; by similarity)
- Malus domestica (Apple) (Pyrus malus): ADH, Alcohol dehydrogenase (P48977; by similarity)
- Mesocricetus auratus (Golden hamster): ADH1, Alcohol dehydrogenase 1 (P86885; by similarity)
- Methylobacter marinus: fdh, S-(hydroxymethyl)glutathione dehydrogenase (P47734; by similarity)
- Mus musculus (Mouse): Adh1, Alcohol dehydrogenase 1 (P00329); Adh5, Alcohol dehydrogenase class-3 (P28474; by similarity); Adh7, All-trans-retinol dehydrogenase [NAD(+)] ADH7 (Q64437; physiological direction left-to-right and right-to-left; by similarity)
- Mycobacterium bovis (strain ATCC BAA-935 / AF2122/97): adhB, Alcohol dehydrogenase B (Q7U1B9)
- Mycobacterium tuberculosis (strain ATCC 25618 / H37Rv): Rv1895, Probable zinc-binding alcohol dehydrogenase Rv1895 (O07737); adhD, Putative alcohol dehydrogenase D (P9WQB9); adhA, Probable alcohol dehydrogenase AdhA (P9WQC1); adh, Probable alcohol dehydrogenase adh (P9WQC3); adhB, Alcohol dehydrogenase B (P9WQC7)
- Mycobacterium tuberculosis (strain CDC 1551 / Oshkosh): adhD, Putative alcohol dehydrogenase D (P9WQB8); adhA, Probable alcohol dehydrogenase AdhA (P9WQC0); adh, Probable alcohol dehydrogenase adh (P9WQC2); adhB, Alcohol dehydrogenase B (P9WQC6)
- Myxine glutinosa (Atlantic hagfish): Alcohol dehydrogenase class-3 (P80360; by similarity)
- Naja naja (Indian cobra): Alcohol dehydrogenase 1 (P80512)
- Neurospora crassa (strain ATCC 24698 / 74-OR23-1A / CBS 708.71 / DSM 1257 / FGSC 987): adh-1, Alcohol dehydrogenase 1 (Q9P6C8)
- Octopus vulgaris (Common octopus): OCTVUL_1B012658, Alcohol dehydrogenase class-3 (P81431; by similarity)
- Oryctolagus cuniculus (Rabbit): ADH5, Alcohol dehydrogenase class-3 (O19053; by similarity); ADH2-1, Alcohol dehydrogenase class-2 isozyme 1 (O46649); ADH2-2, Alcohol dehydrogenase class-2 isozyme 2 (O46650); ADH1, Alcohol dehydrogenase 1 (Q03505)
- Oryza sativa subsp. indica (Rice): ADHIII, Alcohol dehydrogenase class-3 (A2XAZ3; by similarity); ADH2, Alcohol dehydrogenase 2 (Q4R1E8; by similarity); ADH1, Alcohol dehydrogenase 1 (Q75ZX4; by similarity)
- Oryza sativa subsp. japonica (Rice): Os02g0815500, Alcohol dehydrogenase class-3 (Q0DWH1; by similarity); ADH2, Alcohol dehydrogenase 2 (Q0ITW7; by similarity); ADH1, Alcohol dehydrogenase 1 (Q2R8Z5; by similarity)
- Pan troglodytes (Chimpanzee): ADH1B, Alcohol dehydrogenase 1B (Q5R1W2; physiological direction left-to-right; by similarity)
- Papio hamadryas (Hamadryas baboon): ADH1C, Alcohol dehydrogenase 1C (O97959; physiological direction left-to-right; by similarity); ADH1B, Alcohol dehydrogenase 1B (P14139; physiological direction left-to-right; by similarity)
- Paracoccus denitrificans: flhA, S-(hydroxymethyl)glutathione dehydrogenase (P45382; by similarity)
- Pelophylax perezi (Perez's frog) (Rana perezi): Alcohol dehydrogenase 1 (P22797)
- Peromyscus maniculatus (North American deer mouse): ADH1, Alcohol dehydrogenase 1 (P41680); ADH6, Alcohol dehydrogenase 6 (P41681; by similarity)
- Photobacterium damsela subsp. piscicida (Pasteurella piscicida): frmA, S-(hydroxymethyl)glutathione dehydrogenase (P39450; by similarity)
- Pongo abelii (Sumatran orangutan) (Pongo pygmaeus abelii): ADH6, Alcohol dehydrogenase 6 (Q5R7Z8; by similarity); ADH1A, Alcohol dehydrogenase 1A (Q5RBP7; physiological direction left-to-right; by similarity)
- Pseudomonas sp: terPD, Probable alcohol dehydrogenase (P33010)
- Rattus norvegicus (Rat): Adh1, Alcohol dehydrogenase 1 (P06757); Adh5, Alcohol dehydrogenase class-3 (P12711; by similarity); Adh7, All-trans-retinol dehydrogenase [NAD(+)] ADH7 (P41682; physiological direction left-to-right and right-to-left; by similarity); Adh6, Alcohol dehydrogenase 6 (Q5XI95; by similarity)
- Rhizobium meliloti (strain 1021) (Ensifer meliloti) (Sinorhizobium meliloti): adhA, Alcohol dehydrogenase (O31186)
- Saara hardwickii (Indian spiny-tailed lizard) (Uromastyx hardwickii): Alcohol dehydrogenase 1A (P25405); Alcohol dehydrogenase 1B (P25406); Alcohol dehydrogenase class-3 (P80467; by similarity)
- Saccharolobus solfataricus (strain ATCC 35092 / DSM 1617 / JCM 11322 / P2) (Sulfolobus solfataricus): adh, NAD-dependent alcohol dehydrogenase (P39462)
- Saccharomyces cerevisiae (strain YJM789) (Baker's yeast): ADH4, Alcohol dehydrogenase 4 (A6ZTT5)
- Saccharomyces pastorianus (Lager yeast) (Saccharomyces cerevisiae x Saccharomyces eubayanus): ADH5, Alcohol dehydrogenase 5 (Q6XQ67)
- Scaptomyza albovittata (Fruit fly): Adh, Alcohol dehydrogenase (P25988; by sequence model)
- Scaptomyza crassifemur (Fruit fly) (Drosophila crassifemur): Adh, Alcohol dehydrogenase (Q00670; by sequence model)
- Scheffersomyces stipitis (strain ATCC 58785 / CBS 6054 / NBRC 10063 / NRRL Y-11545) (Yeast) (Pichia stipitis): ADH1, Alcohol dehydrogenase 1 (O00097); ADH2, Alcohol dehydrogenase 2 (O13309)
- Scyliorhinus canicula (Small-spotted catshark) (Squalus canicula): Alcohol dehydrogenase class-3 (P86884; by similarity)
- Shigella sonnei (strain Ss046): frmA, S-(hydroxymethyl)glutathione dehydrogenase (Q3Z550; by similarity)
- Solanum lycopersicum (Tomato) (Lycopersicon esculentum): ADH2, Alcohol dehydrogenase 2 (P28032; by similarity)
- Sparus aurata (Gilthead sea bream): Alcohol dehydrogenase class-3 (P79896; by similarity)
- Staphylococcus aureus (strain COL): adh, Alcohol dehydrogenase (Q5HI63)
- Staphylococcus aureus (strain MRSA252): adh, Alcohol dehydrogenase (Q6GJ63)
- Staphylococcus aureus (strain MSSA476): adh, Alcohol dehydrogenase (Q6GBM4)
- Staphylococcus aureus (strain MW2): adh, Alcohol dehydrogenase (Q8NXU1)
- Staphylococcus aureus (strain Mu50 / ATCC 700699): adh, Alcohol dehydrogenase (Q99W07)
- Staphylococcus aureus (strain N315): adh, Alcohol dehydrogenase (Q7A742)
- Staphylococcus aureus (strain NCTC 8325 / PS 47): adh, Alcohol dehydrogenase (Q2G0G1)
- Staphylococcus aureus (strain USA300): adh, Alcohol dehydrogenase (Q2FJ31)
- Staphylococcus aureus (strain bovine RF122 / ET3-1): adh, Alcohol dehydrogenase (Q2YSX0)
- Staphylococcus epidermidis (strain ATCC 12228 / FDA PCI 1200): adh, Alcohol dehydrogenase (Q8CQ56)
- Staphylococcus epidermidis (strain ATCC 35984 / DSM 28319 / BCRC 17069 / CCUG 31568 / BM 3577 / RP62A): adh, Alcohol dehydrogenase (Q5HRD6)
- Struthio camelus (Common ostrich): ADH1, Alcohol dehydrogenase 1 (P80338)
- Sulfolobus acidocaldarius (strain ATCC 33909 / DSM 639 / JCM 8929 / NBRC 15157 / NCIMB 11770): adh, NAD-dependent alcohol dehydrogenase (Q4J781)
- Sulfolobus sp. (strain RC3): adh, NAD-dependent alcohol dehydrogenase (P50381)
- Sulfurisphaera tokodaii (strain DSM 16993 / JCM 10545 / NBRC 100140 / 7) (Sulfolobus tokodaii): adh, NAD-dependent alcohol dehydrogenase (Q96XE0)
- Synechocystis sp. (strain ATCC 27184 / PCC 6803 / Kazusa): frmA, S-(hydroxymethyl)glutathione dehydrogenase (P73138; by similarity)
- Trifolium repens (Creeping white clover): ADH1, Alcohol dehydrogenase 1 (P13603; by similarity)
- Zaprionus tuberculatus (Vinegar fly): Adh, Alcohol dehydrogenase (P51552; by sequence model)
- Zea luxurians (Guatemalan teosinte) (Euchlaena luxurians): ADH1, Alcohol dehydrogenase 1 (Q07264; by similarity)
- Zea mays (Maize): ADH1, Alcohol dehydrogenase 1 (P00333; by similarity); ADH2, Alcohol dehydrogenase 2 (P04707; by similarity); FDH, Alcohol dehydrogenase class-3 (P93629; by similarity)
- Zymomonas mobilis subsp. mobilis (strain ATCC 10988 / DSM 424 / LMG 404 / NCIMB 8938 / NRRL B-806 / ZM1): adhB, Alcohol dehydrogenase 2 (F8DVL8)
- Zymomonas mobilis subsp. mobilis (strain ATCC 31821 / ZM4 / CP4): adhB, Alcohol dehydrogenase 2 (P0DJA2); adhA, Alcohol dehydrogenase 1 (P20368)

Literature: PMID:7980441, PMID:3377754, PMID:4300551, PMID:7935603, PMID:2144274, PMID:6526822, PMID:23707506, PMID:6378632
